Cyclin D3:Cdk4 (Cyclin D3:Cdk4 complex [cytosol])
Signalling relations curated in SPIKE. Organism: Homo sapiens.

Complex with members: CDK4, CCND3